EC 1.3.99.36: cypemycin cysteine dehydrogenase (decarboxylating) (BRENDA)
Synonyms: CYPD, cypemycin decarboxylase, cypemycin dehydratase.

Claesen, J.; Bibb, M. Genome mining and genetic analysis of cypemycin biosynthesis reveal an unusual class of posttranslationally modified peptides (2010), Proc. Natl. Acad. Sci. USA, 107, 16297-16302.
Organisms: Streptomyces sp., Streptomyces sp. OH-4156
Names used: CYPD [Streptomyces sp.]; cypemycin dehydratase. [Streptomyces sp.]

Mo, T.; Yuan, H.; Wang, F.; Ma, S.; Wang, J.; Li, T.; Liu, G.; Yu, S.; Tan, X.; Ding, W.; Zhang, Q. Convergent evolution of the Cys decarboxylases involved in aminovinyl-cysteine (AviCys) biosynthesis (2019), FEBS Lett., 593, 573-580 .
Organisms: Streptomyces coelicolor, Streptomyces coelicolor M1414
Natural substrates and products: cypemycin(1-18)-L-Cys-L-Leu-L-Val-L-Cys + acceptor -> C3.19,S21-cyclocypemycin(1-18)-L-Ala-L-Leu-N-thioethenyl-L-valinamide + CO2 + H2S + reduced acceptor [Streptomyces coelicolor, Streptomyces coelicolor M1414]
Cofactors: FAD (dependent on. Binding structure analysis, overview. Each monomer associates with a flavin adenine dinucleotide (FAD) cofactor. The adenine ring of FAD sits in the central cavity of a CypD trimer and forms no direct interactions with any monomers. The rest of the molecule is embedded only at the interface of two monomers, among which one predominantly interacts with FAD. This particular monomer mainly interacts with the phosphoribityl moiety of FAD via the residues in the N-termini of its three helices, namely, Ser18 in a1, Thr45 and Ala47 in a2, and Thr96 in alpha5. Specifically, Ser18, Leu97, and Thr128 form polar interactions with the isoalloxazine ring, whereas Thr45, Thr96, and Thr99 are hydrogen bonded to the oxygen atoms of phosphoribitol backbone. Meanwhile, Thr47, Arg107, and Asp109 interact with the adenosine monophosphate group: the first two residues form hydrogen bonds with the phosphate, whereas Asp109 forms similar interactions with two hydroxyl groups on the ribose ring. The second monomer forms much less interactions with FAD. Phe'51 has a weak hydrophobic contact with the isoalloxazine ring. Ala'108 and Arg'107 are hydrogen bonded to hydroxyls on the ribitol chain and ribose ring, respectively. Three water molecules are bound to the phosphoribityl backbone, of which one (Wat1) also interacts with N1 and O2 of the isoalloxazine ring. The crystal structure of the cypemycin decarboxylase CypD shows that CypD is structurally highly similar to lanthipeptide decarboxylases despite the absence of sequence similarities between them) [Streptomyces coelicolor]; S-[(Z)-2-aminovinyl]-D-cysteine (AviCys) is a unique structural motif found in several classes of RiPPs, including lanthipeptides (e.g. epidermin), lipolanthines (e.g., microvionine), polythioamides (e.g. thioviridamide), and linaridins (e.g. cypemycin). Enzyme structure-function analysis, overview [Streptomyces coelicolor]
Function: evolution (flavin-dependent Cys decarboxylases are highly divergent among different RiPP classes. Cys decarboxylases from four RiPP classes have evolved independently and form two major clusters. Convergent evolution of AviCys biosynthesis, all the flavin-dependent Cys decarboxylases likely have a similar Rossmann fold despite their sequence divergences. Evolution of Cys decarboxylases involved in AviCys biosynthesis, overview) [Streptomyces coelicolor]; physiological function (S-[(Z)-2-aminovinyl]-D-cysteine (AviCys) is a unique motif found in several classes of ribosomally synthesized and posttranslationally modified peptides (RiPPs). Biosynthesis of AviCys requires flavin-dependent Cys decarboxylases, which are highly divergent among different RiPP classes) [Streptomyces coelicolor]
Subunits: dodecamer (a CypD monomer consists of a single classic Rossmann-fold domain, which is composed of a central beta-sheet formed by six parallel strands (labeled beta1-beta6) enclosed by eight alpha helices (labeled alpha1-alpha8). Residues that participate in forming the trimer (trimer contacts) are found in a region spanning alpha5 and alpha6, and a region containing alpha7 and a long loop in the terminus of alpha7, whereas interactions between trimers (dimer contacts) are found mainly within alpha1, and a region spanning alpha2 and alpha3) [Streptomyces coelicolor]
Crystal structure: purified recombinant enzyme, X-ray diffraction structure determination and analysis at 2.6 A resolution [Streptomyces coelicolor]
Cloning: gene cypD, phylogenetic tree, recombinant expression of SeMet-substituted CypD in Escherichia coli strain BL21(DE3) [Streptomyces coelicolor]
Purification: recombinant SeMet-substituted CypD from Escherichia coli strain BL21(DE3) [Streptomyces coelicolor]
Names used: CYPD [Streptomyces coelicolor]; cypemycin decarboxylase [Streptomyces coelicolor]

Liu, L.; Chan, S.; Mo, T.; Ding, W.; Yu, S.; Zhang, Q.; Yuan, S. Movements of the substrate-binding clamp of cypemycin decarboxylase CypD (2019), J. Chem. Inf. Model., 59, 2924-2929 .
Organisms: Streptomyces coelicolor, Streptomyces coelicolor M1414
Natural substrates and products: cypemycin(1-18)-L-Cys-L-Leu-L-Val-L-Cys + acceptor -> C3.19,S21-cyclocypemycin(1-18)-L-Ala-L-Leu-N-thioethenyl-L-valinamide + CO2 + H2S + reduced acceptor [Streptomyces coelicolor, Streptomyces coelicolor M1414]
Cofactors: FAD (dependent on) [Streptomyces coelicolor]
Function: evolution (CypD possesses a structural fold highly similar to two structurally characterized LanDs (EpiD in epidermin biosynthesis and MrsD in mersacidin biosynthesis). Similar to CypD, the substrate binding clamps are also not observed in the crystal structures of EpiD and MrsD when the peptide substrate is absent. But because CypD shares no detectable sequence similarity with these two LanDs, this finding reveals a convergent evolution in AviCys biosynthesis) [Streptomyces coelicolor]; movements of the substrate-binding clamp of cypemycin decarboxylase CypD, mechanism, substrate-induced secondary structure change in CypD, overview. The substrate binding clamp of CypD undergoes dramatic fluctuation. Structure and motion of the missing region by performing 3 × 300 ns unbiased molecular dynamics (MD) analysis, and principle component analysis (PCA) is utilized to analyze the protein backbone motion in MD trajectory. The substrate binding clamp of CypD undergoes dramatic fluctuation, mediating both the substrate entrance into and product release from the catalytic pocket. Extensive molecular dynamic simulations and Fourier transform IR analyses indicate that binding of the substrate induces substantial structural change of the enzyme, converting the substrate-binding clamp from a random loop to a more ordered structure comprising two beta sheets and a beta turn. The salt bridge between Arg159 guanine and the Cys carboxylate of substrate plays an important role in mediating substrate binding, while hydrophobic interactions are also important in this process. Computational construction of a CypD-substrate complex and interaction analysis. The carboxyl group of substrate forms a salt bridge with the guanine moiety of Arg159 and also hydrogen bonds with the amide NH of Ala160 and Ser161. A hydrogen bond is also found between the Val158 C=O and the penultimate amide NH in the C-terminus. The substrate also interacts with several residues (e.g. Leu23, Trp26, Trp27, Val155, Val168) via hydrophobic interactions [Streptomyces coelicolor]; physiological function (linaridins are a small but growing class of natural products belonging to the ribosomally synthesized and posttranslationally modified peptide (RiPP) superfamily. The class A linaridins, exemplified by cypemycin, possess an unusual S-[(Z)-2-aminovinyl]-D-cysteine (AviCys) residue. Formation of the AviCys in cypemycin requires an oxidative decarboxylation of the precursor peptide C-terminal Cys, and this reaction is catalyzed by a flavin-dependent decarboxylase CypD. Analysis of the molecular recognition processes of CypD by a combination of computational and biochemical analysis, overview) [Streptomyces coelicolor]
Subunits: dodecamer (each monomer consists of a classic Rossmann-fold domain. This domain is constructed by a central beta sheet consisting of six parallel strands, which are enclosed by eight alpha helices. A fragment spanning Asn156-Ala166 is not observed in the CypD structure, which is likely responsible in substrate binding) [Streptomyces coelicolor]
Names used: CYPD [Streptomyces coelicolor]; cypemycin decarboxylase [Streptomyces coelicolor]

Ding, W.; Yuan, N.; Mandalapu, D.; Mo, T.; Dong, S.; Zhang, Q. Cypemycin decarboxylase CypD is not responsible for aminovinyl-cysteine (AviCys) ring formation (2018), Org. Lett., 20, 7670-7673 .
Organisms: Streptomyces coelicolor, Streptomyces coelicolor M1414
Natural substrates and products: cypemycin(1-18)-L-Cys-L-Leu-L-Val-L-Cys + acceptor -> C3.19,S21-cyclocypemycin(1-18)-L-Ala-L-Leu-N-thioethenyl-L-valinamide + CO2 + H2S + reduced acceptor [Streptomyces coelicolor, Streptomyces coelicolor M1414]
Substrates and products: cypemycin(1-18)-L-Cys-L-Leu-L-Val-L-Cys + acceptor -> C3.19,S21-cyclocypemycin(1-18)-L-Ala-L-Leu-N-thioethenyl-L-valinamide + CO2 + H2S + reduced acceptor [Streptomyces coelicolor, Streptomyces coelicolor M1414]; cypemycin decarboxylase CypD is investigated by using a synthetic oligopeptide, which contains the to-becyclized dehydroalanine (Dha) residue. CypD efficiently catalyzes the decarboxylation of this Dha-containing peptide, but the expected AviCys ring is not formed in the product, suggesting that CypD alone is not enough to form the AviCys ring. The Dha-containing peptide is a better substrate than two similar peptides with a Ser or a Cys residue, supporting that, in cypemycin biosynthesis, Dha formation is prior to decarboxylation of the C-terminal Cys. The CypD-catalyzed decarboxylation is not coupled with AviCys ring formation. CypD alone is unable to form the AviCys ring. Production of Dha from the CypA Cys19 is likely prior to the CypD-catalyzed decarboxylation of Cys22 Streptomyces coelicolor ? cypemycin decarboxylase CypD is investigated by using a synthetic oligopeptide, which contains the to-becyclized dehydroalanine (Dha) residue. CypD efficiently catalyzes the decarboxylation of this Dha-containing peptide, but the expected AviCys ring is not formed in the product, suggesting that CypD alone is not enough to form the AviCys ring. The Dha-containing peptide is a better substrate than two similar peptides with a Ser or a Cys residue, supporting that, in cypemycin biosynthesis, Dha formation is prior to decarboxylation of the C-terminal Cys. The CypD-catalyzed decarboxylation is not coupled with AviCys ring formation. CypD alone is unable to form the AviCys ring. Production of Dha from the CypA Cys19 is likely prior to the CypD-catalyzed decarboxylation of Cys22; products: (not stated) [Streptomyces coelicolor M1414]
Cofactors: FAD dependent on [Streptomyces coelicolor]
Function: because only the C-terminal three residues of CypA are essential for CypD recognition, biochemical analyses in this study were performed by using synthetic oligopeptides. Since the C-terminal sequence of CypA is highly hydrophobic, we synthesized peptide 1 (KKSTISLVC) and peptide 2 (KKSTICLVC), which are similar to the CypA C-terminus but contain two Lys residues in the N-termini, to increase aqueous solubility and hence the reaction efficiency. Liquid chromatography coupled with high-resolution mass spectrometry (LC-HR-MS) analysis of each reaction mixture clearly show that both peptides are decarboxylated by CypD, suggesting that the two N-terminal Lys residues do not interfere with CypD activity [Streptomyces coelicolor]; physiological function ribosomally synthesized and post-translationally modified peptides (RiPPs) are a growing class of natural products that exist in all three domains of life and possess diverse biological activities. -RiPPs are derived from a ribosomally synthesized precursor peptide, which, in most cases, consists of an N-terminal region (leader peptide) that is essential for the recognition by post-translationally modifying enzymes, and a C-terminal region (core peptide) that is finally transformed to the mature product. A unique RiPP structural motif is S-[(Z)-2-aminovinyl]-D-cysteine (AviCys) has been found in several classes of RiPPs. Cypemycin decarboxylase (CypD) catalyzes the the AviCys formation. In cypemycin biosynthesis, Dha formation is prior to decarboxylation of the C-terminal Cys. AviCys is structurally similar to lanthionine, a characteristic motif that defines lanthipeptides (lanthionine-containing peptides). Cypemycin decarboxylase CypD is not responsible for aminovinyl-cysteine (AviCys) ring formation. AviCys formation does not require a specific cyclase. It is proposed that the AviCys motif may be produced enzymatically by feeding the Dha-containing peptide substrate to the corresponding decarboxylase. Cypemycin is a prototypical member of the linaridin family, which is defined as linear dehydrated (arid) peptides. CypD alone is unable to form the AviCys ring. Production of Dha from the CypA Cys19 is likely prior to the CypD-catalyzed decarboxylation of Cys22 [Streptomyces coelicolor]
Names used: CYPD [Streptomyces coelicolor]; cypemycin decarboxylase [Streptomyces coelicolor]

Ding, W.; Mo, T.; Mandalapu, D.; Zhang, Q. Substrate specificity of the cypemycin decarboxylase CypD (2018), Synth. Syst. Biotechnol., 3, 159-162 .
Organisms: Streptomyces coelicolor, Streptomyces coelicolor M1414
Natural substrates and products: cypemycin(1-18)-L-Cys-L-Leu-L-Val-L-Cys + acceptor -> C3.19,S21-cyclocypemycin(1-18)-L-Ala-L-Leu-N-thioethenyl-L-valinamide + CO2 + H2S + reduced acceptor [Streptomyces coelicolor, Streptomyces coelicolor M1414]
Substrates and products: CypD substrate specificity is tested with a series of synthetic oligopeptides, overview. The N-terminal sequence of CypA is not required for CypD activity, and the C-terminal three residues serve as the minimal structural element for enzyme recognition. CypD tolerates various substrates with modified C-termini, allowing for the generation of four cypemycin variants with modified AviCys moiety by site direct mutagenesis of the precursor peptide CypA.Relaxed substrate specificity of CypD. The CypD-catalyzed oxidative decarboxylation of the C-terminal Cys, a key step in the formation of the cypemycin AviCys moiety. CypD catalyzes oxidative decarboxylation of the CypA Cys22. LC-HR-MS analysis of each reaction mixture with peptides STISLEC or STISLKC shows that neither of these two peptides is decarboxylated, suggesting that CypD does not accept charged residues at the penultimate C-terminal position. Although peptide STISIVC is decarboxylated, no decarboxylated product of peptide STISKVC and STISYVC are observed, suggesting neither charged residues nor large aromatic residues can be accepted by CypD. Peptides QGSTISLVC, STISLVC, ISLVC, SLVC, and LVC are decarboxylated by CypD, whereas decarboxylation of peptide VC is not observed. The C-terminal three residues of CypA seem to serve as the minimal structural element for CypD recognition. Peptide STISLVS in which the C-terminal Cys is changed to Ser, is not decarboxylated by CypD, thus CypD is only able to act on Cys. Peptides STISLAC, STISLCC, and STISLIC are decarboyxlated, while peptide STISLYC is not decarboxylated by CypD, suggesting that the enzyme tolerates structural variation at the penultimate position to some extend, but does not accept large aromatic residue at this position. Although peptide STIALVC is decarboxylated, no decarboxylation is found for peptide STITLVC and STILLVC [Streptomyces coelicolor, Streptomyces coelicolor M1414]
Cofactors: FAD (dependent on) [Streptomyces coelicolor]
Function: structure-function analysis, LC-HR-MS analysis, overview [Streptomyces coelicolor]
Variants: the generation of four cypemycin variants with modified AviCys moiety by site direct mutagenesis of the precursor peptide CypA [Streptomyces coelicolor]
pH optimum: 7.5 (assay at) [Streptomyces coelicolor]
Temperature optimum: 25 °C (assay at) [Streptomyces coelicolor]
Cloning: gene cypD, recombinant expression of His-tagged enzyme in Escherichia coli strain BL21(DE3) [Streptomyces coelicolor]
Purification: recombinant His-tagged enzyme from Escherichia coli strain BL21(DE3) by nickel affinity chromatography, ultrafiltration, and gel filtration [Streptomyces coelicolor]
Names used: CYPD [Streptomyces coelicolor]; cypemycin decarboxylase [Streptomyces coelicolor]